Koduru2022 - Lactobacillus casei BL23 (BioModels MODEL2210190002): Terpenoid compounds metabolism
Organism: Lacticaseibacillus casei BL23
23 reactions and 23 genes.

1. Hydroxymethylglutaryl CoA reductase (HMGCOAR), EC 1.1.1.34
   Coenzyme A + (R)-Mevalonate + 2 Nicotinamide adenine dinucleotide phosphate <=> 2 H+ + Hydroxymethylglutaryl-CoA + 2 Nicotinamide adenine dinucleotide phosphate - reduced  (cytoplasm)
   Genes: COBRAProtein319

2. Hydroxymethylglutaryl CoA synthase (HMGCOAS), EC 4.1.3.5
   Coenzyme A + H+ + Hydroxymethylglutaryl-CoA <=> Acetoacetyl-CoA + Acetyl-CoA + H2O  (cytoplasm)
   Genes: COBRAProtein320

3. acetyl-CoA C-acetyltransferase (ACACT1), EC 2.3.1.9
   2 Acetyl-CoA => Acetoacetyl-CoA + Coenzyme A  (cytoplasm)
   Genes: COBRAProtein39

4. mevalonate kinase (MEVK), EC 2.7.1.36
   ATP + (R)-Mevalonate => (R)-5-Phosphomevalonate + ADP + H+  (cytoplasm)
   Genes: COBRAProtein370

5. phosphomevalonate kinase (PMEVK), EC 2.7.4.2
   (R)-5-Phosphomevalonate + ATP => (R)-5-Diphosphomevalonate + ADP  (cytoplasm)
   Genes: COBRAProtein438

6. diphosphomevalonate decarboxylase (DPMVD), EC 4.1.1.33
   (R)-5-Diphosphomevalonate + ATP => ADP + CO2 + Isopentenyl diphosphate + Phosphate  (cytoplasm)
   Genes: COBRAProtein185

7. dimethylallyltranstransferase (DMATT), EC 2.5.1.1
   Dimethylallyl diphosphate + Isopentenyl diphosphate => Geranyl diphosphate + Diphosphate  (cytoplasm)
   Genes: COBRAProtein183

8. geranyltranstransferase (GRTT), EC 2.5.1.10
   Geranyl diphosphate + Isopentenyl diphosphate => Farnesyl diphosphate + Diphosphate  (cytoplasm)
   Genes: COBRAProtein183

9. Undecaprenyl diphosphate synthase (UDCPDPS), EC 2.5.1.31
   Farnesyl diphosphate + 8 Isopentenyl diphosphate => 8 Diphosphate + Undecaprenyl diphosphate  (cytoplasm)
   Genes: COBRAProtein525 and COBRAProtein523 and COBRAProtein401 and COBRAProtein524

10. geranylgeranyl diphosphate synthase (FRTT), EC 2.5.1.29
   Farnesyl diphosphate + Isopentenyl diphosphate => Geranylgeranyl diphosphate + Diphosphate  (cytoplasm)
   Genes: COBRAProtein401 or COBRAProtein177

11. prenyl transferase (FRTT2), EC 2.5.1.29
   Farnesyl diphosphate + 4 Isopentenyl diphosphate => all trans Heptaprenyl diphosphate + 4 Diphosphate  (cytoplasm)
   Genes: COBRAProtein401 or COBRAProtein177

12. 1 4 dihydroxy 2 naphthoate octaprenyltransferase (DHNAOT), EC 2.5.1.74
   1,4-Dihydroxy-2-naphthoate + all trans Heptaprenyl diphosphate + Nicotinamide adenine dinucleotide => 2-Demethylmenaquinone-7 + CO2 + Nicotinamide adenine dinucleotide - reduced + Diphosphate  (cytoplasm)
   Genes: COBRAProtein176 or COBRAProtein177 or COBRAProtein178

13. S adenosylmethione2 demethylmenaquinone methyltransferase (AMMQT8_1), EC 2.1.1.163
   2-Demethylmenaquinone-7 + S-Adenosyl-L-methionine => S-Adenosyl-L-homocysteine + H+ + Menaquinone 7  (cytoplasm)
   Genes: COBRAProtein92

14. Farnesyl diphosphate Isopentenyl diphosphate farnesyl cistransferase (FT), EC 2.5.1.1
   Farnesyl diphosphate + Isopentenyl diphosphate => Diphosphate + Trans,trans,cis-Geranylgeranyl diphosphate  (cytoplasm)
   Genes: COBRAProtein523

15. isopentenyl-diphosphate D-isomerase (IPDDI), EC 5.3.3.2
   Isopentenyl diphosphate <=> Dimethylallyl diphosphate  (cytoplasm)
   Genes: COBRAProtein335

16. geranylgeranyl diphosphate synthase (OCTDPS), EC 2.5.1.90
   geranylgeranyl diphosphate synthase + 5 Isopentenyl diphosphate => all trans Octaprenyl diphosphate + 5 Diphosphate  (cytoplasm)
   Genes: COBRAProtein401 or COBRAProtein177

17. protoporphyrinogen oxidase (aerobic) (PPPGO), EC 1.3.3.4
   1.5 O2 + Protoporphyrinogen IX => 3 H2O + Protoporphyrin  (cytoplasm)
   Genes: COBRAProtein444 or COBRAProtein445

18. Ferrochelatase (FCLT), EC 4.99.1.1
   Fe2 + Protoporphyrin => 2 H+ + Protoheme  (cytoplasm)
   Genes: COBRAProtein202

19. Adenosylcobyric acid synthase (glutamine-hydrolysing) (ADCYRS), EC 6.3.5.10
   Adenosyl cobyrinate diamide + 4 ATP + 4 L-Glutamine + 4 H2O => Adenosyl-cobyric acid + 4 ADP + 4 L-Glutamate + 4 H+ + 4 Phosphate  (cytoplasm)
   Genes: COBRAProtein540

20. (R)-Mevalonate:NAD+ oxidoreductase (CoA-acetylating) (MVNOR), EC 1.1.1.88
   Coenzyme A + (R)-Mevalonate + 2 Nicotinamide adenine dinucleotide => 2 H+ + Hydroxymethylglutaryl-CoA + 2 Nicotinamide adenine dinucleotide - reduced  (cytoplasm)
   Genes: COBRAProtein319

21. 2-succinyl-6-hydroxy-2,4-cyclohexadiene-1-carboxylate synthase (SHCHCS), EC 4.2.99.20
   succyca => 2 Succinyl 6 hydroxy 2 4 cyclohexadiene 1 carboxylate + Pyruvate  (cytoplasm)
   Genes: COBRAProtein589

22. O succinylbenzoate CoA synthase (SUCBZS), EC 4.2.1.113
   2 Succinyl 6 hydroxy 2 4 cyclohexadiene 1 carboxylate => H2O + o_Succinylbenzoate  (cytoplasm)
   Genes: COBRAProtein631

23. o succinylbenzoate CoA ligase (SUCBZL), EC 6.2.1.26
   ATP + Coenzyme A + o_Succinylbenzoate => AMP + Diphosphate + O Succinylbenzoyl CoA  (cytoplasm)
   Genes: COBRAProtein539

Genes: COBRAProtein39, COBRAProtein92, COBRAProtein176, COBRAProtein177, COBRAProtein178, COBRAProtein183, COBRAProtein185, COBRAProtein202, COBRAProtein319, COBRAProtein320, COBRAProtein335, COBRAProtein370, COBRAProtein401, COBRAProtein438, COBRAProtein444, COBRAProtein445, COBRAProtein525, COBRAProtein523, COBRAProtein524, COBRAProtein540, COBRAProtein589, COBRAProtein539, COBRAProtein631